diadenosine 5',5''''-P1,P6-hexaphosphate
Homo sapiens, Comparative Toxicogenomics Database, MeSH C070070

Interactions in context:
- NUDT10 protein results in increased metabolism of diadenosine 5',5''''-P1,P6-hexaphosphate (PMID 12121577)
- [NUDT10 protein results in increased metabolism of diadenosine 5',5''''-P1,P6-hexaphosphate] which results in increased chemical synthesis of adenosine 5'-pentaphosphate (PMID 12121577)
- [NUDT10 protein results in increased metabolism of diadenosine 5',5''''-P1,P6-hexaphosphate] which results in increased chemical synthesis of Adenosine Monophosphate (PMID 12121577)
- NUDT11 protein results in increased metabolism of diadenosine 5',5''''-P1,P6-hexaphosphate (PMID 12121577)
- [NUDT11 protein results in increased metabolism of diadenosine 5',5''''-P1,P6-hexaphosphate] which results in increased chemical synthesis of adenosine 5'-pentaphosphate (PMID 12121577)
- [NUDT11 protein results in increased metabolism of diadenosine 5',5''''-P1,P6-hexaphosphate] which results in increased chemical synthesis of Adenosine Monophosphate (PMID 12121577)
